# UDP-glucose:thiohydroximate S-beta-D-glucosyltransferase
KEGG reaction R08687

[Equation]
Thiohydroximic acid + UDP-glucose <=> desulfo-Glucosinolate + UDP

[Compounds]
- UDP (C00015, C9H14N2O12P2)
- UDP-glucose (C00029, C15H24N2O17P2)
- desulfo-Glucosinolate (C17259, C7H12NO6SR)
- Thiohydroximic acid (C17261, CH2NOSR)

[Substrate-product pairs]
- UDP / UDP-glucose (RC00005)
- desulfo-Glucosinolate / Thiohydroximic acid (RC00882)

[Enzymes]
- N-hydroxythioamide S-beta-glucosyltransferase (EC 2.4.1.195)

[Comment]
- general reaction (see R03213, R08164, R08661 and R08668)
